Negative regulation of BNIP3 and BNIP3L via PPTC7 and FBXL4 (Human)
GO-CAM causal activity model. Organism: Homo sapiens.
Gene products: BNIP3, BNIP3L, FBXL4, PPTC7, RBX1

Activities:
1. protein-macromolecule adaptor activity, enabled by PPTC7 [direct assay: PMID 38992176]
   input: BNIP3 [PMID 38992176]; FBXL4 [PMID 38992176]; BNIP3L [PMID 38992176]
   occurs in: mitochondrial outer membrane [PMID 38992176]
   part of: negative regulation of mitophagy [PMID 38992176]
   provides input for step 2 (FBXL4 ubiquitin-like ligase-substrate adaptor activity) [direct assay: PMID 38992176]

2. ubiquitin-like ligase-substrate adaptor activity, enabled by FBXL4 [direct assay: PMID 38992176]
   input: BNIP3 [PMID 36896912]; BNIP3L [PMID 38992176]
   occurs in: mitochondrial outer membrane [PMID 36896912]
   part of: negative regulation of mitophagy [PMID 38992176]
   provides input for step 3 (RBX1 ubiquitin protein ligase activity) [direct assay: PMID 38992176]

3. ubiquitin protein ligase activity, enabled by RBX1 [direct assay: PMID 11027288]
   input: BNIP3 [PMID 38992176]; BNIP3L [PMID 38992176]
   occurs in: cytoplasm [PMID 36394357]
   part of: negative regulation of mitophagy [PMID 17636018]
   directly negatively regulates (-) step 4 (BNIP3 mitochondrion autophagosome adaptor activity) [direct assay: PMID 11027288]

4. mitochondrion autophagosome adaptor activity, enabled by BNIP3 [direct assay: PMID 22505714]
   occurs in: mitochondrial outer membrane [PMID 10891486]
   part of: mitophagy [PMID 22505714]